Pathway: spermidine biosynthesis
Organism: Yersinia enterocolitica serotype O:8 / biotype 1B (strain NCTC 13174 / 8081)

Class: Amine and polyamine biosynthesis

Sub-pathway: spermidine from putrescine
Step 1 of 1: Polyamine aminopropyltransferase, gene speE (YE0710), UniProt A1JJM8, EC 2.5.1.16
  S-adenosyl 3-(methylsulfanyl)propylamine + putrescine = S-methyl-5'-thioadenosine + spermidine + H(+) [RHEA:12721]
  Location: Cytoplasm
  Function: Catalyzes the irreversible transfer of a propylamine group from the amino donor S-adenosylmethioninamine (decarboxy-AdoMet) to putrescine (1,4-diaminobutane) to yield spermidine.
  Evidence for the pathway: by sequence model
